Curated chemical-gene interactions, Comparative Toxicogenomics Database
Organism: Rattus norvegicus

Interactions in context:
- CYP2E1 protein affects the oxidation of the compound (PMID 17296623)
- diallyl sulfone inhibits the reaction [CYP2E1 protein affects the oxidation of the compound] (PMID 17296623)

Compound: vinyl carbamate (MeSH C017963)
